# L-N2-(2-Carboxyethyl)arginine
KEGG compound C06655
Also called: N2-(2-Carboxyethyl)-L-arginine

Properties
  Formula: C9H18N4O4
  Exact mass: 246.1328
  Mol weight: 246.26

Reactions
  D-Glyceraldehyde 3-phosphate + L-Arginine <=> L-N2-(2-Carboxyethyl)arginine + Orthophosphate (R05465, EC 2.5.1.66)
  L-N2-(2-Carboxyethyl)arginine + ATP <=> Deoxyguanidinoproclavaminic acid + AMP + Diphosphate (R05467, EC 6.3.3.4)

Pathways
  Clavulanic acid biosynthesis (map00331)
  Metabolic pathways (map01100)
  Biosynthesis of secondary metabolites (map01110)

Modules
  Clavaminate biosynthesis, arginine + glyceraldehyde-3P => clavaminate (M00674)

Cross-references
  PubChem: 8880
  PDB-CCD: CMA[PDBj]
  NIKKAJI: J976.696K
